Pathway figure: Atherosclerosis Pathways are Activated in Pericoronary Adipose Tissue of Patients with Coronary Artery Disease
Paper: Atherosclerosis Pathways are Activated in Pericoronary Adipose Tissue of Patients with Coronary Artery Disease. Michał Konwerski, et al. J Inflamm Res. 2021;14:5419-5431. PMC8542577, F3
Possible Homo sapiens genes, matched automatically to the figure's text: SERPINF2, SERPINE1, BOK, KLKB1, F11, F8, PLG, F9, F10, VWF, THBD, SERPINA6, SERPINA1, A2M, F3, TFPI
Possible Mus musculus genes, matched automatically to the figure's text: Serpinf2, Kng1, Serpine1, Bok, Klkb1, F11, F8, Plg, F9, F10, Vwf, Thbd, Serpina6, A2m, F3, F8a, Tfpi

Caption: The coagulation pathway discovered by Ingenuity Pathway Analysis. The upregulated and downregulated genes are marked red and green, respectively.
